Pathway: N-acetylmuramate degradation
Organism: Christiangramia forsetii (strain DSM 17595 / CGMCC 1.15422 / KT0803) (Gramella forsetii)

Class: Amino-sugar metabolism

Member: N-acetylmuramic acid 6-phosphate etherase, gene murQ (GFO_3327), UniProt A0M6M4, EC 4.2.1.126
  N-acetyl-D-muramate 6-phosphate + H2O = N-acetyl-D-glucosamine 6-phosphate + (R)-lactate [RHEA:26410]
  Evidence for the pathway: by sequence model
